Caption: Biosynthetic pathway of the main phytoalexins in Phaseolus vulgaris.9,10 Enzymes: (i) phenylalanine ammonia-lyase (PAL); (ii) cinnamate 4-hydroxylase (C4H); (iii) 4-coumaroyl CoA ligase (4CL); (iv) chalcone synthase (CHS); (v) chalcone reductase (CHR); (vi) chalcone isomerase (CHI); (vii) isoflavone synthase (IFS); (viii) 2-hydroxyflavanone dehydratase (HID); (ix) isoflavone 2′-hydroxylase (IFH); (x) isoflavone reductase (IFR); (xi) prenyl transferase (PT)
Paper: In vivo and in silico evaluation of the phytoalexin-eliciting activity in common bean (Phaseolus vulgaris L.) of jasmonoyl-l-isoleucine analogs having a pyrazolidin-3-one ring†. Samuel Vizcaíno Páez, et al. RSC Adv. 2024 Dec 12;14(53). PMC11635599, F1
Pathway figure: In vivo and in silico evaluation of the phytoalexin-eliciting activity in common bean (Phaseolus vulgaris L.) of jasmonoyl-l-isoleucine analogs having a pyrazolidin-3-one ring†
